Kcnj6 (MGI:MGI:104781)
GO-CAM causal activity model. Organism: Mus musculus.

Annotated activities:
- Kcnj6 has G-protein activated inward rectifier potassium channel activity [direct assay: PMID 7926018]
- Kcnj6 acts causally upstream of or within thyroid hormone metabolic process [mutant phenotype: MGI:MGI:85368]